The Holin LLH (Holin LLH) Family (TC 1.E.26)

Transporter Classification Database family. Class 1: Channels/Pores; subclass 1.E: Holins. Superfamily: LLH Holin VI Superfamily.

The Holin LLH family is found in Firmicutes and phage of Firmicutes as well as other bacteria. Members are fairly large ((100 - 160 aas) and have an N-terminal transmembrane segment.